Reaction: NADP+ + (3R)-3-Hydroxytetradecanoyl-[acyl-carrier protein] <-> H+ + NADPH + 3-Oxotetradecanoyl-[acp] (SABIO-RK)
Pathways: Fatty acid biosynthesis; Fatty acid metabolism; Metabolic pathways
KEGG Reaction: R04566